MNXR134701: reaction in the MetaNetX namespace

Reaction: Urdamycinone B (MNXM5985) = Tetrangomycin (MNXM726659)
Not balanced or not checked.
Compounds:
- Urdamycinone B (MNXM5985; chebi:32283), C25H24O8, charge 0, SMILES C[C@H]1O[C@@H](C2=CC=C3C(=O)C4=C5C(=O)C[C@](C)(O)CC5=CC=C4C(=O)C3=C2O)C[C@@H](O)[C@@H]1O
- Tetrangomycin (MNXM726659; keggC:C12396), C19H14O5, charge 0, SMILES CC1(O)CC(=O)C2=C(C=CC3=C2C(=O)C2=CC=CC(O)=C2C3=O)C1

The same reaction in each source database:
- ModelSEED rxn04493: Tetrangomycin = Urdamycinone B
